Possible Homo sapiens genes, matched automatically to the figure's text: FABP4, CXCL10, CXCR3

Caption: The increased expression of FABP4 in LSECs may represent a potential target for liver injury. Under certain conditions, the upregulated expression of FABP4 in LSECs activates the NF-κB/CXCL10 pathway, which leads to the recruitment of CXCR3+ macrophages and induces their polarization towards the M1 phenotype. This polarization leads to the release of a significant amount of proinflammatory mediators, such as TNF-α and IL-6, which continuously exacerbate the immune response. Conversely, the M2 phenotype of macrophages secretes anti-inflammatory factors, preventing excessive immune reactions
Paper: Research Progress on the Immune Function of Liver Sinusoidal Endothelial Cells in Sepsis. Xinrui Wang, et al. Cells. 2025 Mar;14(5). PMC11899273, F3
Pathway figure: Increased expression of FABP4 in LSECs may represent a potential target for liver injury
